MNXR166245: reaction in the MetaNetX namespace

Reaction: octanedioyl-CoA (MNXM1101921) + O2 (MNXM735438) = (2E)-octenedioyl-CoA (MNXM145961) + H2O2 (MNXM732620)
Mass and charge balanced.
Compounds:
- octanedioyl-CoA (MNXM1101921; chebi:76317), C29H43N7O19P3S, charge -5, SMILES CC(C)(COP(=O)([O-])OP(=O)([O-])OC[C@H]1O[C@@H](N2C=NC3=C2N=CN=C3N)[C@H](O)[C@@H]1OP(=O)([O-])[O-])[C@@H](O)C(=O)NCCC(=O)NCCSC(=O)CCCCCCC(=O)[O-]
- O2 (MNXM735438; chebi:15379), O2, charge 0, SMILES O=O
- (2E)-octenedioyl-CoA (MNXM145961; chebi:76330), C29H41N7O19P3S, charge -5, SMILES CC(C)(COP(=O)([O-])OP(=O)([O-])OC[C@H]1O[C@@H](N2C=NC3=C2N=CN=C3N)[C@H](O)[C@@H]1OP(=O)([O-])[O-])[C@@H](O)C(=O)NCCC(=O)NCCSC(=O)/C=C/CCCCC(=O)[O-]
- H2O2 (MNXM732620; chebi:16240), H2O2, charge 0, SMILES [H]OO[H]

The same reaction in each source database:
- Rhea 22952: octanedioyl-CoA + O2 = (2E)-octenedioyl-CoA + H2O2
